Skeletal muscle sarcoglycan complex SGC, alpha-beta-gamma-delta
Mus musculus, CORUM

Complex also isolated in C2C12 cells; epsilon-sarcoglycan was undetectable in anti-alpha-sarcoglycan isolates and vice versa. Mutations in any of the four genes encoding sarcoglycans cause a deficiency in all sarcoglycans in the sarcolemma and produce one of four types of limb-girdle muscular dystrophy.

Functions: striated muscle contraction; skeletal muscle tissue development; striated muscle tissue development; plasma membrane
Disease: Sarcoglycan complex (SGC) is involved in muscular dystrophy and cardiomyopathy (PMID:15117830).
Cell line: striated muscle
Purification: coimmunoprecipitation
Reference: PMID 10608889

Subunits (4):
- Sgcb (sarcoglycan, beta (dystrophin-associated glycoprotein)): Beta-sarcoglycan
- Sgca (sarcoglycan, alpha (dystrophin-associated glycoprotein)): Alpha-sarcoglycan
- Sgcg (sarcoglycan, gamma (dystrophin-associated glycoprotein)): Gamma-sarcoglycan
- Sgcd (sarcoglycan, delta (dystrophin-associated glycoprotein)): Delta-sarcoglycan
